Organism: Desulfovibrio vulgaris Hildenborough
Source: RegPrecise 3
Regulator type: Transcription factor
Size: 5 genes in 3 operons
Method: comparative genomics reconstruction; positions are relative to the first gene's start codon

Regulated operons:
- hcp-frdX. Site: ATTTGACGCACGTCACAA at -184 (score 4.8). Genes: hcp (DVU2543): Hydroxylamine reductase (EC 1.7.-.-); frdX (DVU2544): 4Fe-4S ferredoxin iron-sulfur binding domain protein.
- DVU1080-DVU1081. Site: GTGTGACCCGCGTCACAG at -234 (score 4.4). Genes: DVU1080: nitrite and sulphite reductase 4Fe-4S region; DVU1081: 4Fe-4S ferredoxin iron-sulfur binding domain protein.
- DVU3251. Site: CTGTGACCCACGTCACGG at -95 (score 4.7). Genes: DVU3251: HPP family protein.

Regulon: HcpR regulon
Biological process: Nitrosative stress response
Effector: Nitric oxide
Regulator family: CRP
Regulator locus tag: DVU2547
Regulog: HcpR - Desulfovibrionales
